Pathway figure: Mitochondrial PRKN-dependent pathway
Paper: Mitochondrial homeostasis in bone aging: Unraveling dysfunctional pathways and developing precision therapies. Yu Zhang, et al. Fundam Res. 2026 May;6(3). PMC13247487, F6

Caption: Schematic diagram of the mitochondrial PRKN-dependent pathway. (a) The key proteins in this pathway are PINK1, a serine/threonine kinase located on the depolarized outer mitochondrial membrane, and parkin, an E3 ubiquitin ligase. (b) When an abnormal change in the mitochondrial membrane potential occurs, PINK1 accumulates on the outer mitochondrial membrane, leading to the phosphorylation and activation of parkin, which results in the attachment of ubiquitin (Ub) to the mitochondrial substrate, (c) which is subsequently encapsulated by the lysosome and ultimately degraded by the mitochondria
